lipid IVA biosynthesis (P. putida)

Organisms with evidence: not recorded in this copy
Source: MetaCyc

Reaction steps:
1. UDP-N-acetyl-α-D-glucosamine + a (3R)-3-hydroxydecanoyl-[acp] => UDP-3-O-[(3R)-3-hydroxydecanoyl]-N-acetyl-α-D-glucosamine + a soluble [acyl-carrier protein] (EC 2.3.1.129; RXN-20789)
   no enzyme is linked to this step in the database
2. UDP-3-O-[(3R)-3-hydroxydecanoyl]-N-acetyl-α-D-glucosamine + H2O => UDP-3-O-(3-hydroxydecanoyl)-α-D-glucosamine + acetate (EC 3.5.1.108; RXN-20788)
   no enzyme is linked to this step in the database
3. a (3R)-3-hydroxydodecanoyl-[acp] + UDP-3-O-(3-hydroxydecanoyl)-α-D-glucosamine => UDP-2-N-[(3R)-3-hydroxydodecanoyl]-3-O-[(3R)-3-hydroxydecanoyl]-α-D-glucosamine + a soluble [acyl-carrier protein] + H+ (EC 2.3.1.191; RXN-20787)
   no enzyme is linked to this step in the database
4. UDP-2-N-[(3R)-3-hydroxydodecanoyl]-3-O-[(3R)-3-hydroxydecanoyl]-α-D-glucosamine + H2O => lipid X (P. putida) + UMP + 2 H+ (EC 3.6.1.54; RXN-20786)
   no enzyme is linked to this step in the database
5. lipid X (P. putida) + UDP-2-N-[(3R)-3-hydroxydodecanoyl]-3-O-[(3R)-3-hydroxydecanoyl]-α-D-glucosamine => lipid A disaccharide (P. putida) + UDP + H+ (EC 2.4.1.182; RXN-20785)
   no enzyme is linked to this step in the database
6. lipid A disaccharide (P. putida) + ATP => lipid IVA (P. putida) + ADP + H+ (EC 2.7.1.130; RXN-20784)
   no enzyme is linked to this step in the database

Identifier: PWY-8073
Synonyms: lipid-A-precursor biosynthesis (P. putida)
Pathway class: Lipid IVA Biosynthesis
Linked pathways: UDP-N-acetyl-α-D-glucosamine -> UDP-N-acetyl-D-glucosamine biosynthesis I; a (3R)-3-hydroxydecanoyl-[acp] -> palmitate biosynthesis II (type II fatty acid synthase)
Expected taxonomic range: Pseudomonadaceae
